Text mining of the figure suggests these Homo sapiens genes: ADO, ENTPD1, CA2, MFAP1, NT5E, CD38

Caption: Possible role of hemichannels in tumor growth and progression. Diagram showing the paracrine interactions mediated by the passage of nucleotides and Ca2+ through hemichannels between tumor cells (T), lymphocytes (L), and stromal cells (S). The image in the upper left corner depicts the tumor microenvironment components with intimate relationship between the tumor and non-tumor cells. The expanded inset on the right represents a magnification of one tumor area and indicates the signaling circuits associated with NAD+ (green text and arrows), ATP (red text and arrows), and Ca2+ (blue text and arrows). The image also shows the presence and possible interactions between connexin (Cx) and pannexin (Panx) hemichannels, ectonucleotidases, purinergic receptors, and adenosine receptors. Arrows with dashed lines indicate a positive/stimulatory effect, arrows with continuous lines indicate a negative/inhibitory effect; and curved lines indicate (enzymatic) metabolic activity. ADO, adenosine; AMP, adenosine monophosphate; ATP, adenosine triphosphate; cADPR, cyclic adenosine diphosphate-ribose; [Ca2+]i, free intracellular Ca2+ concentration; NAD+, nicotinamide adenine dinucleotide; P2X7, P2X purinoreceptor 7. See text for detailed explanation of the biological consequences of each pathway.
Paper: Possible role of hemichannels in cancer. Kurt A. Schalper, et al. Front Physiol. 2014;5:237. PMC4073485, F2
Pathway figure: Possible role of hemichannels in tumor growth and progression
